Reaction: (5S,6S)-6-amino-5-hydroxycyclohexa-1,3-diene-1-carboxyate = (1R,6S)-6-amino-5-oxocyclohex-2-ene-1-carboxylate
Mass and charge balanced.

The same reaction in each source database:
- KEGG: (5S,6S)-6-Amino-5-hydroxycyclohexa-1,3-diene-1-carboxylate <=> (1R,6S)-6-Amino-5-oxocyclohex-2-ene-1-carboxylate
- MetaCyc: (5S,6S)-6-amino-5-hydroxycyclohexa-1,3-diene-1-carboxylate => (1R,6S)-6-amino-5-oxocyclohex-2-ene-1-carboxylate
- Rhea: (5S,6S)-6-amino-5-hydroxycyclohexa-1,3-diene-1-carboxyate = (1R,6S)-6-amino-5-oxocyclohex-2-ene-1-carboxylate
- ModelSEED: trans-2,3-dihydro-3-hydroxyanthranilic acid = (1R,6S)-6-Amino-5-oxocyclohex-2-ene-1-carboxylate

Names: (5S,6S)-6-amino-5-hydroxycyclohexa-1,3-diene-1-carboxyate isomerase; (5S,6S)-6-amino-5-hydroxycyclohexane-1,3-diene-1-carboxyate isomerase; R09707; phzF (gene name); trans-2,3-dihydro-3-hydroxyanthranilate isomerase
EC numbers: 5.3.3.17 (trans-2,3-dihydro-3-hydroxyanthranilate isomerase)
Source identifiers: KEGG R09707, MetaCyc RXN-9031, Rhea 28182, ModelSEED rxn16553
MetaNetX MNXR113119
